MNXR174492: endothelin-converting enzyme 1

Reaction: Big endothelin (MNXM16350) = Endothelin-1 (MNXM17495) + Peptides (MNXM588971)
Not balanced or not checked.
Compounds:
- Big endothelin (MNXM16350; chebi:80239)
- Endothelin-1 (MNXM17495; sabiorkM:27895), C109H159N25O32S5, charge 0, SMILES CC[C@H](C)[C@H](N=C(O)[C@H](CC(=O)O)N=C(O)[C@H](CC(C)C)N=C(O)[C@H](CC1=CN=CN1)N=C(O)[C@@H]1CSSC[C@H](N)C(O)=N[C@@H](CO)C(O)=N[C@H]2CSSC[C@H](N=C(O)[C@H](CCC(=O)O)N=C(O)[C@H](CCCCN)N=C(O)[C@H](CC(=O)O)N=C(O)[C@H](CCSC)N=C(O)[C@H](CC(C)C)N=C(O)[C@H](CO)N=C(O)[C@H](CO)N=C2O)C(O)=N[C@@H](C(C)C)C(O)=N[C@@H](CC2=CC=C(O)C=C2)C(O)=N[C@@H](CC2=CC=CC=C2)C(O)=N1)C(O)=N[C@H](C(O)=N[C@@H](CC1=CNC2=CC=CC=C12)C(=O)O)[C@@H](C)CC
- Peptides (MNXM588971; seedM:cpd27839), *, charge 0, SMILES [*]
EC numbers: 3.4.24.71 (endothelin-converting enzyme 1)

The same reaction in each source database:
- ModelSEED rxn18156 (endothelin-converting enzyme 1; 3.4.24.71-RXN.c; ECE-1; endothelin-converting enzyme): big-endothelin = Peptides + endothelin-1
